Cranial nerve X development enabled by met Drer and hgfa Drer
Organism: Danio rerio
Type: Gene Ontology causal activity model

Activities:
1. activity of met [mutant phenotype: PMID 32302545]
   is causally upstream of or within cranial nerve formation [mutant phenotype: PMID 32302545]

2. activity of hgfa [mutant phenotype: PMID 32302545]
   is causally upstream of or within cranial nerve formation [mutant phenotype: PMID 32302545]

Gene products: hgfa, met